Drug: Acexamic acid (INN)
KEGG drug D07074

[Properties]
* Formula: C8H15NO3
* Exact mass: 173.1052
* Mol weight: 173.21

[Efficacy]
* Wound healing (topical)

[Comment]
* Chemical structure group: DG02045

[Cross-references]
* CAS: 57-08-9
* PubChem: 51091416
* LigandBox: D07074
* NIKKAJI: J4.575F
